Focus on the Contribution of Oxidative Stress in Skin Aging
Focus on the Contribution of Oxidative Stress in Skin Aging. Federica Papaccio, et al. Antioxidants (Basel). 2022 Jun;11(6):1121. PMC9220264, F3

The involvement of oxidative stress in the greying process. In young and healthy subjects, melanocytes in pigmented hair follicles can deal with the low endogenous oxidative stress caused by the melanin biosynthetic pathway. This is due to the adequate presence of endogenous antioxidant levels and the high DNA repair activity. In old subjects, however, reduced production of endogenous antioxidants and repair enzymes induce deleterious oxidative stress damage in pigment-producing cells. This results in the accumulation of senescent inactive melanocytes around the dermal papilla and at the outer root sheath, no melanocyte stem cells at the bulge area, and consequent a non-pigmented hair shaft.

Automatic matches of the figure's words to Homo sapiens gene names (unchecked): GPX1, CAT, NQO1
